Source: MiMeDB, the Microbial Metabolites Database

Reactions (main precursor => main product):
N2-Acetylornithine => Acetic acid; enzyme: Acetylornithine deacetylase; found in 1 microbe, among them Escherichia coli; source PathBank
UDP-3-O-(3-Hydroxymyristoyl)-N-acetylglucosamine => Acetic acid; enzyme: UDP-3-O-acyl-N-acetylglucosamine deacetylase; found in 1 microbe, among them Escherichia coli; source PathBank
N-Acetyl-D-Glucosamine 6-Phosphate => Acetic acid; enzyme: N-acetylglucosamine-6-phosphate deacetylase; found in 1 microbe, among them Escherichia coli; source PathBank
Diacetylchitobiose-6-phosphate => Acetic acid; enzyme: Chitooligosaccharide deacetylase ChbG; found in 1 microbe, among them Escherichia coli; source PathBank
Water => Niacinamide; enzyme: NAD-dependent histone deacetylase SIR2; found in 1 microbe; source PathBank
Chitin => Acetic acid; enzyme: Chitin deacetylase; found in 13 microbes, among them Trichophyton benhamiae, Cryptococcus neoformans, Saccharomyces cerevisiae, Aspergillus nidulans, Colletotrichum lindemuthianum; source RHEA
Water => Niacinamide; enzyme: NAD-dependent protein deacetylase; found in 137 microbes, among them Caldivirga maquilingensis, Thermococcus sibiricus, Archaeoglobus fulgidus, Pyrococcus horikoshii, Sulfolobus acidocaldarius, Thermococcus kodakarensis, Haloarcula marismortui, Methanopyrus kandleri, Pyrococcus furiosus, Pyrobaculum aerophilum, Sulfolobus tokodaii, Sulfolobus solfataricus, Pyrococcus abyssi, Aeropyrum pernix, Mycobacterium avium, Mycobacterium smegmatis, Desulfococcus oleovorans, Xanthomonas campestris, Proteus mirabilis, Thermodesulfovibrio yellowstonii, Laribacter hongkongensis, Bacillus subtilis, Helicobacter pylori, Aquifex aeolicus, Salmonella enterica, Mycobacterium bovis, Staphylococcus aureus, Escherichia coli, Mycobacterium tuberculosis, Staphylococcus epidermidis, Campylobacter jejuni, Geobacillus kaustophilus, Thermus thermophilus, Bacillus clausii, Methylococcus capsulatus, Bacillus cereus, pseudotuberculosis, Symbiobacterium thermophilum, Propionibacterium acnes, Bacillus thuringiensis, Bdellovibrio bacteriovorus, Rhodopseudomonas palustris, Listeria monocytogenes, Leptospira interrogans serovar Copenhageni str. Fiocruz L1-130, Treponema denticola, Vibrio vulnificus, Chromobacterium violaceum, Rhodopirellula baltica, Helicobacter hepaticus, Bordetella pertussis, Bordetella bronchiseptica, Bacillus anthracis, Enterococcus faecalis, Shigella flexneri, Vibrio parahaemolyticus, Pseudomonas syringae, Pseudomonas putida, Lactiplantibacillus plantarum, Clostridium tetani, Bradyrhizobium japonicum, thetaiotaomicron, Streptomyces coelicolor, Shewanella oneidensis, Oceanobacillus iheyensis, Leptospira interrogans serovar Lai str. 56601, Corynebacterium efficiens, Corynebacterium glutamicum, Xanthomonas citri, Thermoanaerobacter tengcongensis, Fusobacterium nucleatum, Clostridium perfringens, Ralstonia solanacearum, Yersinia pestis, Listeria innocua, acetobutylicum, Caulobacter crescentus, Mycobacterium leprae, Pasteurella multocida, Pseudomonas aeruginosa, Bacillus halodurans, Vibrio cholerae, Deinococcus radiodurans, Thermotoga maritima, Aggregatibacter actinomycetemcomitans, Aspergillus nidulans, Batrachochytrium dendrobatidis, Candida albicans, Schizosaccharomyces pombe, Saccharomyces cerevisiae, Kluyveromyces lactis, Candida glabrata, Eremothecium gossypii; source RHEA

Reaction type: Deacetylation